Organism: Clostridioides difficile (strain 630) (Peptoclostridium difficile)

Sub-pathway: glycine from L-serine
Step 1 of 1: Serine hydroxymethyltransferase, gene glyA (CD630_27260), UniProt Q183G0, EC 2.1.2.1
  (6R)-5,10-methylene-5,6,7,8-tetrahydrofolate + glycine + H2O = (6S)-5,6,7,8-tetrahydrofolate + L-serine [RHEA:15481]
  Cofactors: pyridoxal 5'-phosphate
  Location: Cytoplasm
  Evidence for the pathway: by sequence model

Pathway: glycine biosynthesis (amino-acid biosynthesis) in Clostridioides difficile (strain 630) (Peptoclostridium difficile).
